Serinc1 (MGI:MGI:1926228)
Organism: Mus musculus
Type: Gene Ontology causal activity model

Other statements:
- Serinc1 (located in plasma membrane) [PMID 10637174]